# Endoplasmic Reticulum Membrane Protein Insertion Complex (EMC)
Organism: Homo sapiens
Source: TCDB, family

Members (10):
EMC1, EMC10, EMC2, EMC3, EMC4, EMC6, EMC7, EMC8, EMC9, MMGT1